TRIM35 (tripartite motif containing 35)
Signalling relations curated in SPIKE. Organism: Homo sapiens.

- Interacts with: UBE2D4 (Y2H) [PMID 19549727]; UBE2D3 (Y2H) [PMID 19549727]; UBE2D2 (Y2H) [PMID 19549727]; UBE2D1 (Y2H) [PMID 19549727]